Relations of Homo sapiens HSP90AB1 in PhosphoSitePlus, through Pathway Commons

HSP90AB1 has its phosphorylation controlled by AURKB [PMID 2492519, 15302935, 15581363, 15822905, 16094384, 16565220 and 77 more]; CSNK1A1 [PMID 18669648, 21983960, 22824801, 22828320, 23749302, 24667141 and 4 more]; CSNK2A1 [PMID 2492519, 15302935, 15581363, 15822905, 16094384, 16565220 and 79 more]; GSK3B [PMID 18669648, 21983960, 22824801, 22828320, 23749302, 24667141 and 4 more]; PLK3 [PMID 18669648, 21983960, 22824801, 22828320, 23749302, 24667141 and 4 more]; PNCK [PMID 21325639, 23911959, 30992362]; PRKACA [PMID 21325639, 23911959, 30992362]; SRC [PMID 17855507, 21712546, 23867252, 25814448, 25884760].